L-arginine degradation via AST pathway in Shewanella denitrificans (strain OS217 / ATCC BAA-1090 / DSM 15013)

Class: Amino-acid degradation

Sub-pathway: L-glutamate and succinate from L-arginine
Step 2 of 5: N-succinylarginine dihydrolase, gene astB (Sden_2329), UniProt Q12LR7, EC 3.5.3.23
  N(2)-succinyl-L-arginine + 2 H2O + 2 H(+) = N(2)-succinyl-L-ornithine + 2 NH4(+) + CO2 [RHEA:19533]
  Evidence for the pathway: by sequence model
Step 4 of 5: N-succinylglutamate 5-semialdehyde dehydrogenase 1, gene astD1 (Sden_1056), UniProt Q12QD2, EC 1.2.1.71
  N-succinyl-L-glutamate 5-semialdehyde + NAD(+) + H2O = N-succinyl-L-glutamate + NADH + 2 H(+) [RHEA:10812]
  Function: Catalyzes the NAD-dependent reduction of succinylglutamate semialdehyde into succinylglutamate.
  Evidence for the pathway: by sequence model
Step 4 of 5: N-succinylglutamate 5-semialdehyde dehydrogenase 2, gene astD2 (Sden_3191), UniProt Q12JA9, EC 1.2.1.71
  N-succinyl-L-glutamate 5-semialdehyde + NAD(+) + H2O = N-succinyl-L-glutamate + NADH + 2 H(+) [RHEA:10812]
  Function: Catalyzes the NAD-dependent reduction of succinylglutamate semialdehyde into succinylglutamate.
  Evidence for the pathway: by sequence model
Step 5 of 5: Succinylglutamate desuccinylase, gene astE (Sden_1785), UniProt Q12NA7, EC 3.5.1.96
  N-succinyl-L-glutamate + H2O = L-glutamate + succinate [RHEA:15169]
  Cofactors: Zn(2+)
  Evidence for the pathway: by sequence model
